Fur regulon
Bacillus cereus ATCC 14579, RegPrecise 3

Biological process: Iron homeostasis
Effector: Iron ion, (Fe2+)
Regulator family: FUR
Regulator locus tag: BC4091
Regulog: Fur - Bacillales
Regulator type: Transcription factor
Regulation mode: repressor
Size: 39 genes in 16 operons
Method: comparative genomics reconstruction; positions are relative to the first gene's start codon

Regulated operons:
- yfiY. Site: ATTGAAAAATATTCTCAAC at -35 (score 5). Genes: yfiY (BC0616): ABC-type Fe3+-siderophore transport system, periplasmic iron-binding component.
- ywjA. Site: TTTGATAATGGTTATCATT at -57 (score 5.9). Genes: ywjA (BC5182): Multidrug resistance ABC transporter ATP-binding and permease protein.
- ykuN-ykuO. Sites: ATTGAAATTGATTCTCATT at -48 (score 5.9); AATGAGAATGAGAATCATT at -21 (score 5.5). Genes: ykuN (BC3541): Flavodoxin; ykuO (BC3540): BNR-repeat containing protein.
- ykuP. Sites: ATTGATAATCAATGTCAAT at -240 (score 5.9); ATTGATAATTATTATCAAT at -202 (score 6.5). Genes: ykuP (BC1376): Flavodoxin.
- yfhC. Site: ATTGAAAATCAATATCAAT at -67 (score 6.2). Genes: yfhC (BC0786): Putative nitroreductase family protein.
- yclQ-yclN-yclO-yclP. Site: AATGAAAATGATTATCAAT at -107 (score 6.5). Genes: yclQ (BC5106): Iron compound ABC uptake transporter substrate-binding protein; yclN (BC5105): Iron compound ABC uptake transporter permease protein; yclO (BC5104): Iron compound ABC uptake transporter permease protein; yclP (BC5103): Iron compound ABC uptake transporter ATP-binding protein.
- fur. Site: TTTGAGAATAATTATCAAT at -101 (score 5.8). Genes: fur (BC4091): Transcriptional regulator for iron transport and metabolism, Fur family.
- fhuB-fhuG-fhuC-BC5380. Sites: TCTGAGAATCATTATCAGG at -108 (score 4.9); TTTGAGAATAAATTTCATT at -56 (score 5.3). Genes: fhuB (BC5383): Ferrichrome transport system permease protein FhuB (TC 3.A.1.14.3); fhuG (BC5382): Ferrichrome transport system permease protein FhuG; fhuC (BC5381): Ferrichrome transport ATP-binding protein FhuC (TC 3.A.1.14.3); BC5380: Ferrichrome-binding protein.
- feuA-feuB-fecC-fecE-besA. Sites: AACGATAATCATTATCAAT at -192 (score 6.2); AATGAAAATGATTATCAAG at -176 (score 6). Genes: feuA (BC3738): Fe3+-bacillibactin ABC transporter substrate-binding protein; feuB (BC3737): Fe3+-bacillibactin ABC transporter permease; fecC (BC3736): Iron(III) dicitrate transport system permease protein; fecE (BC3735): Iron(III) dicitrate transport ATP-binding protein; besA (BC3734): Trilactone hydrolase [bacillibactin] siderophore.
- fer. Site: ATTGATAAGCATTATCATT at -116 (score 6.1). Genes: fer (BC1483): Ferredoxin.
- ypbR. Sites: GTTGATAATGATTCTCTTT at -358 (score 5.4); AGTGATAATCATTATCAAA at -319 (score 6.1). Genes: ypbR (BC1572): Putative GTP-binding protein.
- dhbA-dhbC-dhbE-dhbB-dhbF. Sites: AATGAAAAACATTATCAAT at -158 (score 6); AATGAAAATCAATATCATT at -64 (score 6.2). Genes: dhbA (BC2302): 2,3-dihydro-2,3-dihydroxybenzoate dehydrogenase (EC 1.3.1.28); dhbC (BC2303): Isochorismate synthase (EC 5.4.4.2); dhbE (BC2304): 2,3-dihydroxybenzoate-AMP ligase (EC 2.7.7.58); dhbB (BC2305): Isochorismatase (EC 3.3.2.1); dhbF (BC2306): Siderophore 2,3-dihydroxybenzoate-glycine-threonine trimeric ester bacillibactin synthetase.
- feoA. Site: TTTGAAAATAATTATCATT at -39 (score 5.9). Genes: feoA (BC4807): Ferrous iron uptake system protein A.
- rhbC-rhbC-BC1980-BC1981-BC1982. Sites: ATTGAATATCATTATCAAT at -101 (score 6.2); GTTGATAACGATATTCAAT at -72 (score 5.2). Genes: rhbC (BC1978): Rhizobactin siderophore biosynthesis protein; rhbC (BC1979): Siderophore biosynthesis protein; BC1980: AMP-(fatty)acid ligases; BC1981: Acyl carrier protein; BC1982: Hypothetical protein.
- yetG. Sites: ATTGAAAATAATTATCATA at -65 (score 5.9); AATAATTATCATAATCAAC at -59 (score 4.8). Genes: yetG (BC2969): Putative monooxygenase.
- nasB-nasE-nasF-BC2133-BC2132. Site: TTTGTGAATCATTATAAAA at -112 (score 4.4). Genes: nasB (BC2136): Nitrite reductase [NAD(P)H] large subunit (EC 1.7.1.4); nasE (BC2135): Nitrite reductase [NAD(P)H] small subunit (EC 1.7.1.4); nasF (BC2134): Uroporphyrinogen-III methyltransferase (EC 2.1.1.107) / Uroporphyrinogen-III synthase (EC 4.2.1.75); BC2133: Sirohydrochlorin ferrochelatase (EC 4.99.1.4); BC2132: Siroheme synthase / Precorrin-2 oxidase (EC 1.3.1.76).
